GRIN1
Organism: Homo sapiens
Protein name: Glutamate receptor ionotropic, NMDA 1

Ligands in cell-cell communication lists:
D-Serine: listed by MEBOCOST, MetaLinksDB; metabolite receptor; metabolite activation; metabolite inhibition; score 993; PMID 28262924
Glycine: listed by MEBOCOST, MetaLinksDB; metabolite receptor; metabolite activation; PMID 28262924
L-Aspartic acid: listed by MEBOCOST, MetaLinksDB; metabolite receptor; metabolite activation; score 919
L-Glutamic acid: listed by MEBOCOST, MetaLinksDB; metabolite receptor; metabolite activation; score 984
CDH2 (Cadherin-2): listed by NicheNet v1; predicted
Calcium: listed by MetaLinksDB; metabolite activation; score 907
Cocaine: listed by MetaLinksDB; metabolite inhibition; score 981; metabolite activation
DSG1 (Desmoglein-1): listed by NicheNet v1; predicted
Dehydroepiandrosterone: listed by MetaLinksDB; metabolite activation; score 800
Ethanol: listed by MetaLinksDB; metabolite inhibition; score 967; metabolite activation
Glu (made or released through GLS+SLC17A6+SLC17A7+SLC17A8): listed by NeuronChatDB; Neurotransmitter
Meperidine: listed by MetaLinksDB; metabolite inhibition; score 800
Orphenadrine: listed by MetaLinksDB; metabolite inhibition; score 800
RET (Proto-oncogene tyrosine-protein kinase receptor Ret): listed by NicheNet v1; predicted
SDK2 (Protein sidekick-2): listed by NicheNet v1; predicted